Pathway: IMP biosynthesis via de novo pathway
Organism: Pseudomonas putida (strain ATCC 47054 / DSM 6125 / CFBP 8728 / NCIMB 11950 / KT2440)

Class: Purine metabolism

Sub-pathway: 5-amino-1-(5-phospho-D-ribosyl)imidazole-4-carboxamide from 5-amino-1-(5-phospho-D-ribosyl)imidazole-4-carboxylate
Step 1 of 2: Phosphoribosylaminoimidazole-succinocarboxamide synthase, gene purC (PP_1240), UniProt Q88NG9, EC 6.3.2.6
  5-amino-1-(5-phospho-D-ribosyl)imidazole-4-carboxylate + L-aspartate + ATP = (2S)-2-[5-amino-1-(5-phospho-beta-D-ribosyl)imidazole-4-carboxamido]succinate + ADP + phosphate + 2 H(+) [RHEA:22628]
  Evidence for the pathway: by sequence model

Sub-pathway: 5-formamido-1-(5-phospho-D-ribosyl)imidazole-4-carboxamide from 5-amino-1-(5-phospho-D-ribosyl)imidazole-4-carboxamide (10-formyl THF route)
Step 1 of 1: Bifunctional purine biosynthesis protein PurH, gene purH (PP_4822), UniProt Q88DK3, EC 2.1.2.3, 3.5.4.10
  (6R)-10-formyltetrahydrofolate + 5-amino-1-(5-phospho-beta-D-ribosyl)imidazole-4-carboxamide = 5-formamido-1-(5-phospho-D-ribosyl)imidazole-4-carboxamide + (6S)-5,6,7,8-tetrahydrofolate [RHEA:22192]
  IMP + H2O = 5-formamido-1-(5-phospho-D-ribosyl)imidazole-4-carboxamide [RHEA:18445]
  Evidence for the pathway: by sequence model

Sub-pathway: IMP from 5-formamido-1-(5-phospho-D-ribosyl)imidazole-4-carboxamide
Step 1 of 1: Bifunctional purine biosynthesis protein PurH, gene purH (PP_4822), UniProt Q88DK3, EC 2.1.2.3, 3.5.4.10
  (6R)-10-formyltetrahydrofolate + 5-amino-1-(5-phospho-beta-D-ribosyl)imidazole-4-carboxamide = 5-formamido-1-(5-phospho-D-ribosyl)imidazole-4-carboxamide + (6S)-5,6,7,8-tetrahydrofolate [RHEA:22192]
  IMP + H2O = 5-formamido-1-(5-phospho-D-ribosyl)imidazole-4-carboxamide [RHEA:18445]
  Evidence for the pathway: by sequence model

Sub-pathway: N(1)-(5-phospho-D-ribosyl)glycinamide from 5-phospho-alpha-D-ribose 1-diphosphate
Step 2 of 2: Phosphoribosylamine--glycine ligase, gene purD (PP_4823), UniProt Q88DK2, EC 6.3.4.13
  5-phospho-beta-D-ribosylamine + glycine + ATP = N(1)-(5-phospho-beta-D-ribosyl)glycinamide + ADP + phosphate + H(+) [RHEA:17453]
  Cofactors: Mg(2+), Mn(2+)
  Evidence for the pathway: by sequence model

Sub-pathway: N(2)-formyl-N(1)-(5-phospho-D-ribosyl)glycinamide from N(1)-(5-phospho-D-ribosyl)glycinamide (formate route)
Step 1 of 1: Formate-dependent phosphoribosylglycinamide formyltransferase, gene purT (PP_1457), UniProt Q88MW1, EC 6.3.1.21
  N(1)-(5-phospho-beta-D-ribosyl)glycinamide + formate + ATP => N(2)-formyl-N(1)-(5-phospho-beta-D-ribosyl)glycinamide + ADP + phosphate + H(+) [RHEA:24829]
  Evidence for the pathway: by sequence model

Sub-pathway: 5-amino-1-(5-phospho-D-ribosyl)imidazole from N(2)-formyl-N(1)-(5-phospho-D-ribosyl)glycinamide
Step 1 of 2: Phosphoribosylformylglycinamidine synthase, gene purL (PP_1037), UniProt Q88P16, EC 6.3.5.3
  N(2)-formyl-N(1)-(5-phospho-beta-D-ribosyl)glycinamide + L-glutamine + ATP + H2O = 2-formamido-N(1)-(5-O-phospho-beta-D-ribosyl)acetamidine + L-glutamate + ADP + phosphate + H(+) [RHEA:17129]
  Location: Cytoplasm
  Function: Phosphoribosylformylglycinamidine synthase involved in the purines biosynthetic pathway. Catalyzes the ATP-dependent conversion of formylglycinamide ribonucleotide (FGAR) and glutamine to yield formylglycinamidine ribonucleotide (FGAM) and glutamate.
  Evidence for the pathway: by sequence model
Step 2 of 2: Phosphoribosylformylglycinamidine cyclo-ligase, gene purM (PP_1665), UniProt Q88MA9, EC 6.3.3.1
  2-formamido-N(1)-(5-O-phospho-beta-D-ribosyl)acetamidine + ATP = 5-amino-1-(5-phospho-beta-D-ribosyl)imidazole + ADP + phosphate + H(+) [RHEA:23032]
  Location: Cytoplasm
  Evidence for the pathway: by sequence model
